AKAP13: pathway-derived functional interactions
Reactome functional interaction network. Organism: Homo sapiens.

- AKAP13 acts on [activation, catalysis] RHOA.
- AKAP13 acts on [catalysis] RAC1, RHOB, RHOC.
- AKAP13 acts on and is inhibited (-) by [activation, inhibition] CDKN1B.
- AKAP13 is acted on by [activation] GNA12, LPAR3, WUGSC:H_GS165O14.2.
- AKAP13 is functionally linked, without direction, to [same complex, shared input] CDK4, PRKAG1, PRKAR2A, PRKAR2B.